Pathway figure: Mechanism of ZOL relieving inflammatory bone loss by reducing autophagy level through suppressing NLRP3 signaling pathway to downregulate IL‐1B
Paper: Zoledronic Acid Inhibits Lipopolysaccharide‐Induced Osteoclastogenesis by Suppressing Macrophage NLRP3‐Mediated Autophagy Pathway. Yuting Cheng, et al. Immun Inflamm Dis. 2024 Dec;12(12). PMC11647992, F8
Possible Homo sapiens genes, matched automatically to the figure's text: IRF6, NFKB1, STS, PYCARD, NLRP3, IL1A, IL1B

Caption: The mechanism of ZOL relieving inflammatory bone loss by reducing autophagy level through suppressing NLRP3 signaling pathway to downregulate IL‐1β. The NF‐κB signaling pathway is activated by the TLR pathway and further stimulates NLRP3 inflammasome assembly and activation. Then the precursor caspase‐1 into an activated form (cleaved‐caspase‐1). Activated caspase‐1 cleaves the precursor IL‐1β into mature forms and cause inflammation. In the inflammatory bone microenvironment, the NLRP3 inflammasome promotes autophagosomes greatly increased, and excessive autophagy aggravates the development of inflammation as well. However, ZOL may inhibit the activation of the NLRP3 inflammasome and downregulate IL‐1β to reduce the level of autophagy in macrophages, thus inhibiting the activity and function of OCs and alleviating inflammatory bone resorption. IL‐1β, Interleukin‐1β
